MNXR120823: mycoketide-CoA synthase

Reaction: 5 malonyl-CoA (MNXM1106093) + 5 (S)-methylmalonyl-CoA (MNXM1107904) + a medium-chain fatty acyl-CoA (MNXM730987) + 22 NADPH (MNXM738702) = 10 CO2 (MNXM13) + a mycoketide-CoA (MNXM164469) + 22 NADP(+) (MNXM5) + 10 CoA (MNXM727276) + 11 H2O (WATER)
Not balanced or not checked.
Compounds:
- malonyl-CoA (MNXM1106093; chebi:57384), C24H33N7O19P3S, charge -5, SMILES CC(C)(COP(=O)([O-])OP(=O)([O-])OC[C@H]1O[C@@H](N2C=NC3=C2N=CN=C3N)[C@H](O)[C@@H]1OP(=O)([O-])[O-])[C@@H](O)C(=O)NCCC(=O)NCCSC(=O)CC(=O)[O-]
- (S)-methylmalonyl-CoA (MNXM1107904; chebi:57327), C25H35N7O19P3S, charge -5, SMILES C[C@@H](C(=O)[O-])C(=O)SCCNC(=O)CCNC(=O)[C@H](O)C(C)(C)COP(=O)([O-])OP(=O)([O-])OC[C@H]1O[C@@H](N2C=NC3=C2N=CN=C3N)[C@H](O)[C@@H]1OP(=O)([O-])[O-]
- a medium-chain fatty acyl-CoA (MNXM730987; metacycM:Medium-Chain-Acyl-CoAs), C27H41N7O17P3S*, charge -4, SMILES [*]CCCCCC(=O)SCCNC(=O)CCNC(=O)[C@H](O)C(C)(C)COP(=O)([O-])OP(=O)([O-])OC[C@H]1O[C@@H](N2C=NC3=C2N=CN=C3N)[C@H](O)[C@@H]1OP(=O)([O-])[O-]
- NADPH (MNXM738702; chebi:57783), C21H26N7O17P3, charge -4, SMILES NC(=O)C1=CN([C@@H]2O[C@H](COP(=O)([O-])OP(=O)([O-])OC[C@H]3O[C@@H](N4C=NC5=C4N=CN=C5N)[C@H](OP(=O)([O-])[O-])[C@@H]3O)[C@@H](O)[C@H]2O)C=CC1
- CO2 (MNXM13; chebi:16526), CO2, charge 0, SMILES O=C=O
- a mycoketide-CoA (MNXM164469; metacycM:CPD-18696), C51H91N7O16P3S*, charge -4, SMILES [*]CCCCC[C@H](C)CCC[C@H](C)CCC[C@H](C)CCC[C@H](C)CCC[C@H](C)CCCSCCNC(=O)CCNC(=O)[C@H](O)C(C)(C)COP(=O)([O-])OP(=O)([O-])OC[C@H]1O[C@@H](N2C=NC3=C2N=CN=C3N)[C@H](O)[C@@H]1OP(=O)([O-])[O-]
- NADP(+) (MNXM5; chebi:58349), C21H25N7O17P3, charge -3, SMILES NC(=O)C1=CC=C[N+]([C@@H]2O[C@H](COP(=O)([O-])OP(=O)([O-])OC[C@H]3O[C@@H](N4C=NC5=C4N=CN=C5N)[C@H](OP(=O)([O-])[O-])[C@@H]3O)[C@@H](O)[C@H]2O)=C1
- CoA (MNXM727276; chebi:57287), C21H32N7O16P3S, charge -4, SMILES CC(C)(COP(=O)([O-])OP(=O)([O-])OC[C@H]1O[C@@H](N2C=NC3=C2N=CN=C3N)[C@H](O)[C@@H]1OP(=O)([O-])[O-])[C@@H](O)C(=O)NCCC(=O)NCCS
- H2O (WATER; mnx:WATER), H2O, charge 0, SMILES [H]O[H]
EC numbers: 2.3.1.295 (mycoketide-CoA synthase)

The same reaction in each source database:
- MetaCyc RXN-17308: a medium-chain fatty acyl-CoA + 5 malonyl-CoA + 5 (S)-methylmalonyl-CoA + 22 NADPH + 32 H+ => a mycoketide-CoA + 10 coenzyme A + 10 CO2 + 22 NADP+ + 11 H2O
